Organism: Homo sapiens
Source: CORUM
Cell line: Hep3B cells, EGCG treated
Purification: anti bait coimmunoprecipitation
Reference: PMID 22138393

Subunits (3):
- ARNT (aryl hydrocarbon receptor nuclear translocator): Aryl hydrocarbon receptor nuclear translocator
- EGLN1 (egl-9 family hypoxia inducible factor 1): Egl nine homolog 1
- HIF1A (hypoxia inducible factor 1 subunit alpha): Hypoxia-inducible factor 1-alpha

Complex: ARNT-EGLN1-HIF1A complex
During hypoxia, HIF forms alpha/beta heterodimers to activate a broad range of HIF target genes. Under normoxic conditions, the prolyl hydroxylase PHD2 constitutively hydroxylates HIF-1alpha to provide a binding platform for VHL. VHL, a component of an E3 ubiquitin ligase complex, selectively recognizes modified HIF1-alpha and targets it for degradation by the ubiquitin-proteasome pathway.
Synonyms: HIF-1alpha-HIF-1beta-PHD2 complex
Functions: regulation of cellular response to hypoxia; regulation of hypoxia-inducible factor-1alpha signaling pathway
Drugs: Redox active compounds such as epigallocatechin gallate (EGCG) not only inhibited PHD2 activity in Hep3B cells and thus prevented the hydroxylation and further degradation of HIF-1alpha, but also promoted complex formation between PHD2, HIF-1alpha and HIF-1beta.
